Caption: Biosynthetic pathway of three naturally synthesised prominent polyamines: Spd, Spermidine; Spe, Spermine; Pu, Putrescine. Precursors involved in biosynthesis: l-Arginine, l-Ornithine; N-carbamoylputrescine; Agmatine; Methionine; SAM, S-adenosylmethionine; ACC, 1-aminocyclopropane-1-carboxylic acid. Enzymes involved in the pathway: ADC, Arginine decarboxylase; ODC, Ornithine decarboxylase; AIH, Agmatineimino hydrolase; N-CarbamoylputrescineAminohydrolase; SpdS, Spermidine synthase;SpmS, Spermine synthase.
Paper: Modulatory Effects of Exogenously Applied Polyamines on Postharvest Physiology, Antioxidant System and Shelf Life of Fruits: A Review. Sunil Sharma, et al. Int J Mol Sci. 2017 Aug;18(8):1789. PMC5578177, F1
Pathway figure: Biosynthetic pathway of three naturally synthesised prominent polyamines: Spd, Spermidine; Spe, Spermine; Pu, Putrescine
